ZFP92 (Homo sapiens): relations recorded in Comparative Toxicogenomics Database
Gene-to-gene relations here were derived automatically, often by joining two papers through a shared chemical. They need not mean that one gene acts on the other.

ZFP92 has its expression controlled by TGFB1 [PMID 30165855].
ZFP92 is affected by 17beta-estradiol [PMID 30165855]; N(alpha)-methyl-L-tryptophan [PMID 31054353]; benzo[a]pyrene [PMID 27901495]; paracetamol [PMID 22230336]; sulforaphane [PMID 26833863]; valproic acid [PMID 29154799].